# Pentazocine Action Pathway (SMP0000686, PW000663)

Organism: Homo sapiens
Category: Metabolite Pathway / Drug Action

## Description
Pentazocine (also known as Talwin) is a type of medication that can relieve moderate to severe pain. Pentazocine can bind to mu-type opioid receptor and kappa-type opioid receptor on neuron of central nerves system (CNS). Binding of pentazocine on mu-type opioid receptor and kappa-type opioid receptor can lead to decreased level of neuronal excitability and hyperpolarization. After binding to the receptor, pentazocine will slowly dissociate.

## Steps
1. Transport: Potassium [Cytoplasm] => Potassium [Extracellular Space]; transporter: Nicotinic Acetylcholine Receptor (CHRNB2, CHRNA4), Voltage Gated Potassium Channel (KCND2, KCNIP2)
2. Transport: Sodium [Extracellular Space] => Sodium [Cytoplasm]; transporter: Sodium channel (SCN10A, SCN1B), Nicotinic Acetylcholine Receptor (CHRNB2, CHRNA4)
3. Transport: Calcium [Extracellular Space] => Calcium [Cytoplasm]; transporter: L type Calcium channel (CACNA2D2, CACNB1, CACNA1A), Nicotinic Acetylcholine Receptor (CHRNB2, CHRNA4), Glutamate receptor ionotropic (GRIN3A, GRIN2A, GRIN1)
4. Transport: Norepinephrine => Norepinephrine [Extracellular Space]
5. Transport: Sodium [Extracellular Space] + Norepinephrine [Extracellular Space] => Norepinephrine + Sodium; transporter: Sodium-dependent noradrenaline transporter (SLC6A2)
6. Transport: Serotonin => Serotonin [Extracellular Space]
7. Transport: Sodium [Extracellular Space] + Serotonin [Extracellular Space] => Serotonin + Sodium; transporter: Sodium-dependent serotonin transporter (SLC6A4)
8. Transport: Sodium [Extracellular Space] + Dopamine [Extracellular Space] => Dopamine + Sodium; transporter: Sodium-dependent dopamine transporter (SLC6A3)
9. Transport: Dopamine => Dopamine [Extracellular Space]
10. Adenosine triphosphate [Neuron, Cytoplasm] + Water [Neuron, Cytoplasm] + 3 Sodium [Neuron, Cytoplasm] + 2 Potassium [Neuron, Extracellular Space] => Adenosine diphosphate [Neuron, Cytoplasm] + Phosphate [Neuron, Cytoplasm] + 3 Sodium [Neuron, Extracellular Space] + 2 Potassium [Neuron, Cytoplasm]; catalysed by Sodium/potassium ATPase (ATP1A3, ATP1A2, FXYD2, ATP1B3, ATP1A4, ATP1B2, ATP1B1, ATP1A1) in Cell Membrane; EC 3.6.3.9
11. Pro-opiomelanocortin (POMC) => Beta-endorphin (POMC); catalysed by Neuroendocrine convertase 2 (PCSK2); EC 3.4.21.94
12. Transport: Beta-endorphin (POMC) => Beta-endorphin (POMC) [Extracellular Space]

## Regulation
Activation (+): Norepinephrine activation of Alpha-1A adrenergic receptor; Alpha-1A adrenergic receptor (ADRA1A) [Cell Membrane]; Norepinephrine [Extracellular Space]
Activation (+): Dopamine activation of dopamine receptor; Dopamine [Extracellular Space]; D(1A) dopamine receptor (DRD1) [Cell Membrane]
Activation (+): Pentazocine activation of Mu-type opioid receptor; Mu-type opioid receptor (OPRM1); Pentazocine
Activation (+): Beta-Endorphin activation of Mu-Type Receptor; Beta-endorphin (POMC) [Extracellular Space]; Mu-type opioid receptor (OPRM1) [Cell Membrane]
Activation (+): Serotonin activate of 5-hydroxytryptamine receptor 1A; 5-hydroxytryptamine receptor 1A (HTR1A) [Cell Membrane]; Serotonin [Extracellular Space]

## Linked pathways
Pentazocine activation of Mu-type opioid receptor; Beta-Endorphin activation of Mu-Type Receptor; Serotonin activate of 5-hydroxytryptamine receptor 1A; Norepinephrine activation of Alpha-1A adrenergic receptor; Dopamine activation of dopamine receptor

## Proteins
Sodium/potassium-transporting ATPase subunit alpha-3 (ATP1A3, P13637); Alpha-1A adrenergic receptor (ADRA1A, P35348); Glutamate [NMDA] receptor subunit 3A (GRIN3A, Q8TCU5); Sodium channel subunit beta-1 (SCN1B, Q07699); ATPase, (Na+)/K+ transporting, beta 4 polypeptide (B7ZKV8); Beta-endorphin (POMC, P01203); Sodium channel protein type 10 subunit alpha (SCN10A, Q9Y5Y9); Sodium/potassium-transporting ATPase subunit gamma (FXYD2, P54710); Sodium/potassium-transporting ATPase subunit beta-3 (ATP1B3, P54709); Sodium-dependent noradrenaline transporter (SLC6A2, P23975); Neuroendocrine convertase 2 (PCSK2, P16519); Neuronal acetylcholine receptor subunit alpha-4 (CHRNA4, P43681); Pro-opiomelanocortin (POMC, P01189); D(1A) dopamine receptor (DRD1, P21728); Neuronal acetylcholine receptor subunit beta-2 (CHRNB2, P17787); Sodium-dependent serotonin transporter (SLC6A4, P31645); Sodium/potassium-transporting ATPase subunit beta-1 (ATP1B1, P05026); Sodium/potassium-transporting ATPase subunit beta-2 (ATP1B2, P14415); Sodium/potassium-transporting ATPase subunit alpha-4 (ATP1A4, Q13733); Sodium/potassium-transporting ATPase subunit alpha-1 (ATP1A1, P05023); Voltage-dependent calcium channel subunit alpha-2/delta-2 (CACNA2D2, Q9NY47); Sodium-dependent dopamine transporter (SLC6A3, Q01959); Voltage-dependent P/Q-type calcium channel subunit alpha-1A (CACNA1A, O00555); Mu-type opioid receptor (OPRM1, P35372); Glutamate [NMDA] receptor subunit zeta-1 (GRIN1, Q05586); 5-hydroxytryptamine receptor 1A (HTR1A, P08908); Voltage-dependent L-type calcium channel subunit beta-1 (CACNB1, Q02641); Kv channel-interacting protein 2 (KCNIP2, Q9NS61); Glutamate [NMDA] receptor subunit epsilon-1 (GRIN2A, Q12879); Potassium voltage-gated channel subfamily D member 2 (KCND2, Q9NZV8); Sodium/potassium-transporting ATPase subunit alpha-2 (ATP1A2, P50993)

## Metabolites
Adenosine diphosphate; Adenosine triphosphate; Calcium; Dopamine; Norepinephrine; Pentazocine; Phosphate; Potassium; Serotonin; Sodium; Water

## References
PMID 2841104, PMID 7905839, PMID 7957926, PMID 7891175, PMID 11176968, PMID 10049321, PMID 8898206, PMID 1385409, PMID 1309651, PMID 7916667, PMID 9880589, PMID 10766861, PMID 10762351, PMID 9839820, PMID 16641997, PMID 21248752, PMID 7851891, PMID 19710327